MNXR184303: molybdopterin synthase

Reaction: precursor Z hydrate + 2 a thiocarboxylated [small subunit of molybdopterin synthase] + H2O = Molybdopterin + 2 C-terminal Gly-Gly residue
Not balanced or not checked.
EC numbers: 2.8.1.12 (molybdopterin synthase)

The same reaction in each source database:
- ModelSEED rxn41896: H2O + Precursor Z + 2 Thiocarboxylated-MPT-synthases = 4 H+ + Molybdopterin + 2 Thi-S
